Pyridoxine 5'-phosphate biosynthesis in Bdellovibrio bacteriovorus (strain ATCC 15356 / DSM 50701 / NCIMB 9529 / HD100)

Class: Cofactor biosynthesis

Sub-pathway: pyridoxine 5'-phosphate from D-erythrose 4-phosphate
Step 5 of 5: Pyridoxine 5'-phosphate synthase, gene pdxJ (Bd1932), UniProt Q3V7R4, EC 2.6.99.2
  3-amino-2-oxopropyl phosphate + 1-deoxy-D-xylulose 5-phosphate = pyridoxine 5'-phosphate + phosphate + 2 H2O + H(+) [RHEA:15265]
  Location: Cytoplasm
  Function: Catalyzes the complicated ring closure reaction between the two acyclic compounds 1-deoxy-D-xylulose-5-phosphate (DXP) and 3-amino-2-oxopropyl phosphate (1-amino-acetone-3-phosphate or AAP) to form pyridoxine 5'-phosphate (PNP) and inorganic phosphate.
  Evidence for the pathway: by sequence model
